MNXR201891: reaction in the MetaNetX namespace

Reaction: diphosphate (MNXM11) + H(+) (MNXM1) + beta-alanyl-dopamine (MNXM483646) + AMP (MNXM728294) = beta-alanine (MNXM144) + dopamine (MNXM205) + ATP (MNXM3)
Mass and charge balanced.
Compounds:
- diphosphate (MNXM11; chebi:33019), HO7P2, charge -3, SMILES [H]OP(=O)([O-])OP(=O)([O-])[O-]
- H(+) (MNXM1; mnx:PROTON), H, charge 1, SMILES [H+]
- beta-alanyl-dopamine (MNXM483646; chebi:192799), C11H17N2O3, charge 1, SMILES [NH3+]CCC(=O)NCCC1=CC=C(O)C(O)=C1
- AMP (MNXM728294; chebi:456215), C10H12N5O7P, charge -2, SMILES NC1=NC=NC2=C1N=CN2[C@@H]1O[C@H](COP(=O)([O-])[O-])[C@@H](O)[C@H]1O
- beta-alanine (MNXM144; chebi:57966), C3H7NO2, charge 0, SMILES [NH3+]CCC(=O)[O-]
- dopamine (MNXM205; chebi:59905), C8H12NO2, charge 1, SMILES [NH3+]CCC1=CC=C(O)C(O)=C1
- ATP (MNXM3; chebi:30616), C10H12N5O13P3, charge -4, SMILES NC1=NC=NC2=C1N=CN2[C@@H]1O[C@H](COP(=O)([O-])OP(=O)([O-])OP(=O)([O-])[O-])[C@@H](O)[C@H]1O

The same reaction in each source database:
- Rhea 73359: dopamine + beta-alanine + ATP = beta-alanyl-dopamine + AMP + diphosphate + H(+)
